MNXR130415: medium-chain acyl-CoA dehydrogenase

Reaction: Reduced acceptor (MNXM1102420) + trans-pent-2-enoyl-coa (MNXM13149) = pentanoyl-CoA (MNXM1104372) + Acceptor (MNXM8975)
Not balanced or not checked.
EC numbers: 1.3.8.7 (medium-chain acyl-CoA dehydrogenase)

The same reaction in each source database:
- SABIO-RK 11325: Acceptor + Pentanoyl-CoA = Reduced acceptor + trans-Pent-2-enoyl-CoA
